Relations of Homo sapiens PAK6 in Comparative Toxicogenomics Database, through Pathway Commons
This database curates links between chemicals and genes. Its gene-to-gene pairs are inferred by rule, often only because both genes are linked to the same chemical, so the cited papers may not show a direct effect.

PAK6 has its expression controlled by NOG [PMID 27188386]; TGFB1 [PMID 30165855].
PAK6 has its state changed by ADIPOQ [PMID 19081562, 29389661, 32088792]; AKR1C3 [PMID 19010312, 20036328, 29389661, 32088792]; BMP15 [PMID 22366471, 29389661, 32088792]; BMP2 [PMID 23313114, 29389661, 32088792]; CGA [PMID 19501113, 20378682, 22451503, 29389661, 32088792]; CGB3 [PMID 8263139, 18191855, 19368227, 20130263, 22429990, 22461451 and 3 more]; CGB5 [PMID 8263139, 18191855, 19368227, 20130263, 22429990, 22461451 and 3 more]; CGB8 [PMID 8263139, 18191855, 19368227, 20130263, 22429990, 22461451 and 3 more]; COMT [PMID 15288375, 29389661, 32088792]; CYP19A1 [PMID 9435150, 16024248, 16030167, 16054388, 16569475, 21259292 and 5 more]; CYP1A1 [PMID 29389661, 31374317, 32088792]; CYP2C19 [PMID 9714305, 29389661, 32088792]; ESR1 [PMID 16061840, 29389661, 32088792]; ESRRA [PMID 20351196, 29389661, 32088792]; FGF8 [PMID 29389661, 32088792]; FGF9 [PMID 22798350, 29389661, 32088792]; FSHB [PMID 8263139, 17028438, 18535249, 19081562, 19501113, 22067323 and 13 more]; GDF9 [PMID 22366471, 29389661, 32088792]; HSD17B1 [PMID 16054388, 18855374, 29389661, 32088792]; HSD17B12 [PMID 16166196, 17280614, 17641292, 29389661, 32088792]; HSD17B2 [PMID 16054388, 29389661, 32088792]; HSD17B4 [PMID 16054388, 29389661, 32088792]; HSD17B7 [PMID 16054388, 29389661, 32088792]; IGF1 [PMID 17656051, 19081562, 21239528, 21315524, 22798350, 23152920 and 3 more]; IGF2 [PMID 24055520, 29389661, 32088792].
PAK6 has its state changed by LHB [PMID 8263139, 19394185, 23433069, 29389661, 32088792]; NAMPT [PMID 23315983, 29389661, 32088792]; PRL [PMID 2943108, 12650681, 29389661, 32088792]; SULT1E1 [PMID 29389661, 32088792]; TGFB1 [PMID 18635743, 29389661, 32088792]; TNF [PMID 16030167, 29389661, 32088792].
PAK6 is affected by 17beta-estradiol [PMID 29389661, 30165855, 32088792]; 4,4'-sulfonyldiphenol [PMID 29389661]; N(alpha)-methyl-L-tryptophan [PMID 31054353]; Resveratrol [PMID 23557933]; aristolochic acid A [PMID 33212167]; benzo[a]pyrene [PMID 23735875, 27901495, 35870112]; benzo[e]pyrene [PMID 30157460]; bisphenol A [PMID 28751236]; calcitriol [PMID 16002434]; cocaine [PMID 18000554]; cyclosporin A [PMID 27989131]; dorsomorphin [PMID 27188386]; entinostat [PMID 26272509, 27188386]; lead(0) [PMID 28903495]; mercury dibromide [PMID 27188386]; methapyrilene [PMID 30157460]; methotrexate [PMID 21678067]; methylarsonous acid [PMID 20886546]; phenylmercury acetate [PMID 26272509, 27188386]; sunitinib [PMID 31533062]; valproic acid [PMID 23179753, 24383497, 25979313, 26272509, 27188386, 29154799]; vanadyl sulfate [PMID 16330358].
PAK6 is in a complex with AR; ESR1.